EIF2B5 (eukaryotic translation initiation factor 2B, subunit 5 epsilon, 82kDa)
Signalling relations curated in SPIKE. Organism: Homo sapiens.

Member of: eIF2B subunits complex (complex)
Interacts with: EIF2B1 (IP) [PMID 17353931]